Candidate Homo sapiens genes, from OCR of the figure and alias matching: CASP1, GSDMD, GSDME, FAS, FADD, BID, BAX, HRK, BMF, LPCAT3, BAD, GPX4, TRADD, TRAF2, RIPK3, MLKL

Caption: Schema for the mechanisms for different types of cell deaths. Part (a) displays two important pathways for apoptosis, namely intrinsic and extrinsic pathways, both converging at caspase-3 as the executioner pathway. Part (b) shows the three underlying pathways for pyroptosis involving caspases 1,3,4,5, and 11. Part (c) is the schematic representation for NETosis. Part (d) exhibits the two pathways for anoikis, intrinsic and extrinsic, respectively. Part (e) outlines the mechanistic pathways associated with ferroptosis, promotion of lipid peroxide formation being one path and inhibition of reduction of lipid peroxide being the other. TNF/TNFR signaling pathway for necroptosis via MLKL phosphorylation is displayed in part (f). Finally, part (g) represents the different stages in a general necrosis mechanism.
Paper: Pseudomonas Aeruginosa Induced Cell Death in Acute Lung Injury and Acute Respiratory Distress Syndrome. Rushikesh Deshpande, et al. Int J Mol Sci. 2020 Aug;21(15):5356. PMC7432812, F2
Pathway figure: Schema for the mechanisms for different types of cell deaths
